KEGG_NITROGEN_METABOLISM
Arabidopsis thaliana, PlantGSEA

Nitrogen metabolism

Collection: other

Genes (42):
GLU1, NIA2, ACA1, GSR 1, ASN2, PAL4, NIT3, GDH1, CA2, ACA5, BCA4, CBL, NIT2, BCA3, GLN1;5, PAL2, CYN, NIA1, PAL3, GLU2, GLN1;4, ASN1, GS2, AT4G37560, ACA3,
AT1G51720, GLT1, GDH2, GDH3, ACA6, GLN1.3, ASN3, AT1G11860, NIR1, ACA2, ACA7, AT4G37550, CA1, ACA4, PAL1, NIT1, BCA6
